Organism: Nicotiana tabacum (Common tobacco)

Member: Diamine oxidase [copper-containing] 1, peroxisomal, gene DAO1, UniProt A0A1S3XSG2, EC 1.4.3.-, 1.4.3.21
  a primary methyl amine + O2 + H2O => an aldehyde + H2O2 + NH4(+) [RHEA:16153] PMID:24287136
  N-methylputrescine + O2 + H2O => 4-methylaminobutanal + H2O2 + NH4(+) [RHEA:71015]
  Cofactors: Mn(2+), Cu cation, Zn(2+), L-topaquinone residue
  Location: Peroxisome
  Function: Involved in putrescine catabolism in peroxisomes (PubMed:24287136). May also be involved in the biosynthesis of pyridine alkaloid natural products, leading mainly to the production of anabasine, anatabine, nicotine and nornicotine, effective deterrents against herbivores with antiparasitic and pesticide properties (neurotoxins); nornicotine serves as the precursor in the synthesis of the carcinogen compound N'-nitrosonornicotine (NNN) (PubMed:16656744). Oxidizes preferentially non-N-methylated amines (PubMed:24287136).
  Evidence for the pathway: experimental (PMID:24287136)

Pathway: putrescine degradation (amine and polyamine degradation) in Nicotiana tabacum (Common tobacco).
